MAD1-mSin3A-HDAC2 complex
Homo sapiens, CORUM

MAD-MAX complex functions as transcriptional repressor by recruiting the mSin3A-HDAC complex.

Functions: nucleus; DNA topological change; regulation of DNA-templated transcription; protein deacetylation; chromosome organization; regulation of RNA biosynthetic process
Purification: anti tag coimmunoprecipitation
Reference: PMID 9150134

Subunits (3):
- HDAC2 (histone deacetylase 2): Histone deacetylase 2
- MXD1 (MAX dimerization protein 1): Max dimerization protein 1
- SIN3A (SIN3 transcription regulator family member A): Paired amphipathic helix protein Sin3a
